Reaction: H2O + Acetyl-CoA + 3-Oxoadipate <-> Coenzyme A + 3-Hydroxy-3-carboxymethyl adipic acid (SABIO-RK)

Azotobacter vinelandii: homocitrate synthase (EC 2.3.3.14), nifV (P05342). Source: Purification of the Azotobacter vinelandii nifV- encoded homocitrate synthase (PMID 9294461).
  Acetyl-CoA + H2O + 3-Oxoadipate => Coenzyme A + 3-Hydroxy-3-carboxymethyl adipic acid; recombinant; pH 8; Vmax 6.333e-06 mol s^-1 g^-1, Km(3-Oxoadipate) 0.00124 M, concentration(Acetyl-CoA) 0.0002 M